Reaction: GDP-D-mannuronate:alginate D-mannuronyltransferase
KEGG reaction R03129

Equation
GDP-D-mannuronate + (Alginate)n <=> GDP + (Alginate)n

Compounds
* GDP (C00035, C10H15N5O11P2)
* GDP-D-mannuronate (C00976, C16H23N5O17P2)
* (Alginate)n (C01768, (C6H8O6)n)

Substrate-product pairs
* GDP / GDP-D-mannuronate (RC00005)

Enzymes
* mannuronan synthase (EC 2.4.1.33)

Comment
* C5-epimerization is also required for L-guluronate unit formation (see R08692+R08693)

Cross-references
* RHEA: 15640
